MetaCyc pathway class: Glucosylglycerate Biosynthesis

ModelSEED biochemistry holds 3 reactions in this class.

Broader classes: Organic Solute Biosynthesis; Metabolic Regulator Biosynthesis

Pathways whose reactions all fall in this class (2):
- glucosylglycerate biosynthesis I (2 reactions)
- glucosylglycerate biosynthesis II (1 reactions)